Recon3D flux-consistent model: Transport, extracellular (part 11 of 20)
Organism: Homo sapiens
2652 reactions and 291 genes.

- Alpha-Tocotrienol [extracellular space] → Alpha-Tocotrienol [cytosol]. Alpha-Tocotrienol (Vit. E) Transport (EC 3.6.3.14), no gene assigned.
- Beta-Tocopherol [extracellular space] → Beta-Tocopherol [cytosol]. Beta-Tocopherol (Vit. E) Transport, no gene assigned.
- Benzoate [extracellular space] ⇌ Benzoate [cytosol]. Benzoate Transport (Diffusion), no gene assigned.
- Beta-Carotene [extracellular space] ⇌ Beta-Carotene [cytosol]. Beta-Carotene Transport via Diffusion, no gene assigned. PMID 1503811.
- (-)-Trans-Carveol [extracellular space] ⇌ (-)-Trans-Carveol [cytosol]. Transport of Xenobiotic, no gene assigned. unknown mechanism, xenobiotic transport (original and metabolized) NJ
- 2 H+ [extracellular space] + L-Cysteinylglycine [extracellular space] → 2 H+ [cytosol] + L-Cysteinylglycine [cytosol]. Cys-Gly Transport in via Proton Symport, encoded by SLC15A2. PMID 12905028.
- 2 Sodium [extracellular space] + Citrate [extracellular space] ⇌ 2 Sodium [cytosol] + Citrate [cytosol]. Citrate Transport via Sodium Symport, encoded by SLC13A2. PMID 8946005, 8967342.
- H+ [extracellular space] + Citrate [extracellular space] ⇌ H+ [cytosol] + Citrate [cytosol]. Active Transport, no gene assigned. PMID 10049700, 10574970, 11389679, 11557028, 11564694, 12824232, 12930836, 14574404, 16288981, 911815.
- 4 Sodium [extracellular space] + Citrate [extracellular space] ⇌ 4 Sodium [cytosol] + Citrate [cytosol]. Citrate Transport via Sodium Symport, encoded by SLC13A5. PMID 12177002, 12445824.
- Carbon Monoxide [cytosol] ⇌ Carbon Monoxide [extracellular space]. Transporter of Carbon Monoxide via Diffusion, no gene assigned.
- Coumarin [extracellular space] ⇌ Coumarin [cytosol]. Transport of Coumarin, no gene assigned. unknown mechanism, related cyp P450 metabolism reactions NJ
- Ceramide 1-Phosphate [cytosol] ⇌ Ceramide 1-Phosphate [extracellular space]. Crmp Hs Transport, no gene assigned. PMID 15585321. unknown mechanism for transport, may be vesicular/caveolar/other ... intracellular transport and extracellular export mechanisms must exist - see for example: PMID: 15585321 NJ
- Cortisol [extracellular space] ⇌ Cortisol [cytosol]. Cortisol Transport, no gene assigned.
- Corticosterone [extracellular space] ⇌ Corticosterone [cytosol]. Corticosterone Transport, no gene assigned.
- Cytosine [extracellular space] ⇌ Cytosine [cytosol]. Cytosine Transport via Faciliated Diffusion, encoded by SLC29A2. PMID 12006583, 12838422.
- Chondroitin Sulfate A (GalNac4S-Glca) Proteoglycan [Golgi apparatus] → Chondroitin Sulfate A (GalNac4S-Glca) Proteoglycan [extracellular space]. Chondroitin Sulfate A Transport, Golgi to Extracellular, no gene assigned.
- Chondroitin Sulfate B / Dermatan Sulfate (Idoa2S-GalNac4S) Proteoglycan [Golgi apparatus] → Chondroitin Sulfate B / Dermatan Sulfate (Idoa2S-GalNac4S) Proteoglycan [extracellular space]. Chondroitin Sulfate B Transport, Golgi to Extracellular, no gene assigned.
- Chondroitin Sulfate C (GalNac6S-Glca) Proteoglycan [Golgi apparatus] → Chondroitin Sulfate C (GalNac6S-Glca) Proteoglycan [extracellular space]. Chondroitin Sulfate C Transport, Golgi to Extracellular, no gene assigned.
- Chondroitin Sulfate D (GlcNac6S-Glca2S) Proteoglycan [Golgi apparatus] → Chondroitin Sulfate D (GlcNac6S-Glca2S) Proteoglycan [extracellular space]. Chondroitin Sulfate D Transport, Golgi to Extracellular, no gene assigned.
- Chondroitin Sulfate E (GalNac4,6Dis-Glca) Proteoglycan [Golgi apparatus] → Chondroitin Sulfate E (GalNac4,6Dis-Glca) Proteoglycan [extracellular space]. Chondroitin Sulfate E Transport, Golgi to Extracellular, no gene assigned.
- Hydrogen Cyanide [extracellular space] ⇌ Hydrogen Cyanide [cytosol]. Transport of Cyanide via Diffusion, no gene assigned. assumed to be readily diffusible  MM
- Cytidine [extracellular space] ⇌ Cytidine [cytosol]. Cytidine Faciliated Transport in Cytosol, encoded by SLC29A2 or SLC29A1. PMID 10722669, 12838422.
- H+ [extracellular space] + Cytidine [extracellular space] ⇌ H+ [cytosol] + Cytidine [cytosol]. Cytidine Transport in via Proton Symport, Reversible, encoded by SLC28A3.
- Sodium [extracellular space] + Cytidine [extracellular space] → Sodium [cytosol] + Cytidine [cytosol]. Cytidine Transport in via Sodium Symport, encoded by SLC28A1 or SLC28A1 or SLC28A3. PMID 12856181.
- D-3-Amino-Isobutanoate [cytosol] → D-3-Amino-Isobutanoate [extracellular space]. D-3-Amino-Isobutyrate Transport, no gene assigned.
- 2-Deoxyadenosine [extracellular space] ⇌ 2-Deoxyadenosine [cytosol]. Deoxyadenosine Transport via Diffusion, encoded by SLC29A2. PMID 10899995.
- Diglyceride [extracellular space] ⇌ Diglyceride [cytosol]. Diacylglycerol Transport, no gene assigned.
- Deoxycytidine [extracellular space] ⇌ Deoxycytidine [cytosol]. Deoxycytidine Transport via Diffusion, encoded by SLC29A2. PMID 10899995.
- Debrisoquine [extracellular space] ⇌ Debrisoquine [cytosol]. Debrisoquine Uniport, encoded by SLC22A2 or SLC22A2. PMID 12827517, 12883891, 9187257. electrogenic, Na indepdendent & rev NJ
- Deoxyguanosine [extracellular space] ⇌ Deoxyguanosine [cytosol]. Deoyguanosine Transport via Diffusion, encoded by SLC29A2. PMID 10899995.
- Dehydroascorbide [extracellular space] ⇌ Dehydroascorbide [cytosol]. Dehydroascorbate Transport (Uniport), encoded by SLC2A3 or SLC2A1 or SLC2A4. PMID 10421229, 12750891, 15705056, 2656669, 3170580, 8504756, 9230074.
- Deoxyinosine [extracellular space] ⇌ Deoxyinosine [cytosol]. Deoxyinosine Transport via Diffusion, encoded by SLC29A2. PMID 10899995.
- H+ [extracellular space] + (R)-Lactate [extracellular space] ⇌ H+ [cytosol] + (R)-Lactate [cytosol]. D-Lactate Transport via Proton Symport, encoded by SLC16A7 or SLC16A8 or SLC16A1 or SLC16A3. PMID 10493836, 10510291, 11101640, 12739169, 7835905, 8476015, 9425115, 9508842, 9649795, 9786900, 9824713.
- Demethylated Antipyrine [extracellular space] ⇌ Demethylated Antipyrine [cytosol]. Transport of Demethylated Antipyrine, no gene assigned. unknown mechanism, related cyp P450 metabolism reactions NJ
- 2,6 Dimethylheptanoyl Carnitine [cytosol] ⇌ 2,6 Dimethylheptanoyl Carnitine [extracellular space]. Transport of 2, 6 Dimethylheptanoyl Carnitine, Extracellular, no gene assigned. PMID 9299016, 9819701. unknown mechanism for transport -see PMID 9299016, identifies 2,6-dimethylheptanoyl carnitine in the urine! NJ
- Dopamine 3-O-Sulfate [cytosol] → Dopamine 3-O-Sulfate [extracellular space]. Transport of Dopamine 3-0-Sulfate (Diffusion), no gene assigned. SAB excretion of dopamine sulfate
- 2-Deoxy-D-Ribose [extracellular space] ⇌ 2-Deoxy-D-Ribose [cytosol]. Transport of Deoxyribose  via Diffusion, no gene assigned. PMID 9693094.
- Deoxyuridine [extracellular space] ⇌ Deoxyuridine [cytosol]. Transport of Deoxyuridine via_Diffusion, encoded by SLC29A2. PMID 10899995.
- Aflatoxin B1 Exo-8,9-Epoxide [extracellular space] ⇌ Aflatoxin B1 Exo-8,9-Epoxide [cytosol]. Transport of Aflatoxin B1 Exo-8,9-Epoxide, no gene assigned. unknown mechanism, related cyp P450 metabolism reactions NJ
- Hydroxylated Ebastine [extracellular space] ⇌ Hydroxylated Ebastine [cytosol]. Transport of Hydroxylated Ebastine, no gene assigned. unknown mechanism, related cyp P450 metabolism reactions NJ
- Ebastine [extracellular space] ⇌ Ebastine [cytosol]. Transport of Ebastine, no gene assigned. unknown mechanism, related cyp P450 metabolism reactions NJ
- Estradiol [extracellular space] ⇌ Estradiol [cytosol]. Transport of Estradiol, no gene assigned.
- H2O [cytosol] + ATP [cytosol] + 16-Glucuronide-Estriol [cytosol] → H+ [cytosol] + ADP [cytosol] + Orthophosphate [cytosol] + 16-Glucuronide-Estriol [extracellular space]. Glucuronidated Compound Transport (EC 2.7.7.14), encoded by ABCC1. for MDR transport mechanism NJ
- H2O [cytosol] + ATP [cytosol] + Estrone 3-Glucosiduronic Acid [cytosol] → H+ [cytosol] + ADP [cytosol] + Orthophosphate [cytosol] + Estrone 3-Glucosiduronic Acid [extracellular space]. ABC Transporter, encoded by ABCC3 or ABCC3 or ABCC3. PMID 11850532, 9738950, 9813153. for bile acid secretion into bile NJ
- Iron (Fe2+) [extracellular space] → Iron (Fe2+) [cytosol]. Transport of Iron (Fe2+), no gene assigned. PMID 12440707.
- D-Fructose [extracellular space] ⇌ D-Fructose [cytosol]. Transport of D-Fructose via Uniport, encoded by SLC2A8 or SLC2A2 or SLC2A7 or SLC2A5 or SLC2A11. PMID 10821868, 10860996, 11583593, 11780753, 11882499, 12135767, 12750891, 15033637, 1634504, 1695905, 1701966, 2182619, 3399500, 8419132, 9770484.
- Sodium [extracellular space] + D-Fructose [extracellular space] ⇌ Sodium [cytosol] + D-Fructose [cytosol]. D-Fructose Transport via Sodium Symport, encoded by SLC5A10 or SLC5A9. PMID 12748858, 15607332.
- Iii3Fuc-Nlc6Cer [extracellular space] ⇌ Iii3Fuc-Nlc6Cer [cytosol]. Blood Group Intracellular Transport, no gene assigned. unknown mechanism, however these blood groups need to make it to the extracellular surface of cells NJ
- Lea Glycolipid [extracellular space] ⇌ Lea Glycolipid [cytosol]. Blood Group Intracellular Transport, no gene assigned. unknown mechanism, however these blood groups need to make it to the extracellular surface of cells NJ
- (Gal)2 (GalNac)1 (Glc)1 (GlcNac)1 (LFuc)2 (Cer)1 [extracellular space] ⇌ (Gal)2 (GalNac)1 (Glc)1 (GlcNac)1 (LFuc)2 (Cer)1 [cytosol]. Blood Group Intracellular Transport, no gene assigned. unknown mechanism, however these blood groups need to make it to the extracellular surface of cells NJ
- Iv3-A-Neuac,Iii3-A-Fuc-Nlc4Cer [extracellular space] ⇌ Iv3-A-Neuac,Iii3-A-Fuc-Nlc4Cer [cytosol]. Blood Group Intracellular Transport, no gene assigned. unknown mechanism, however these blood groups need to make it to the extracellular surface of cells NJ
- Iv3-A-Neu5Ac,Iii4-A-Fuc-Lc4Cer [extracellular space] ⇌ Iv3-A-Neu5Ac,Iii4-A-Fuc-Lc4Cer [cytosol]. Blood Group Intracellular Transport, no gene assigned. unknown mechanism, however these blood groups need to make it to the extracellular surface of cells NJ
- Ley Glycolipid [extracellular space] ⇌ Ley Glycolipid [cytosol]. Blood Group Intracellular Transport, no gene assigned. unknown mechanism, however these blood groups need to make it to the extracellular surface of cells NJ
- V3Fuc,Iii3Fuc-Nlc6Cer [extracellular space] ⇌ V3Fuc,Iii3Fuc-Nlc6Cer [cytosol]. Blood Group Intracellular Transport, no gene assigned. unknown mechanism, however these blood groups need to make it to the extracellular surface of cells NJ
- (Gal)4 (Glc)1 (GlcNac)3 (LFuc)3 (Cer)1 [extracellular space] ⇌ (Gal)4 (Glc)1 (GlcNac)3 (LFuc)3 (Cer)1 [cytosol]. Blood Group Intracellular Transport, no gene assigned. unknown mechanism, however these blood groups need to make it to the extracellular surface of cells NJ
- (Gal)3 (Glc)1 (GlcNac)2 (LFuc)3 (Cer)1 [extracellular space] ⇌ (Gal)3 (Glc)1 (GlcNac)2 (LFuc)3 (Cer)1 [cytosol]. Blood Group Intracellular Transport, no gene assigned. unknown mechanism, however these blood groups need to make it to the extracellular surface of cells NJ
- Leb Glycolipid [extracellular space] ⇌ Leb Glycolipid [cytosol]. Blood Group Intracellular Transport, no gene assigned. unknown mechanism, however these blood groups need to make it to the extracellular surface of cells NJ
- Lacto-N-Fucopentaosyl Iii Ceramide [extracellular space] ⇌ Lacto-N-Fucopentaosyl Iii Ceramide [cytosol]. Blood Group Intracellular Transport, no gene assigned. unknown mechanism, however these blood groups need to make it to the extracellular surface of cells NJ
- (Gal)3 (Glc)1 (GlcNac)1 (LFuc)2 (Cer)1 [extracellular space] ⇌ (Gal)3 (Glc)1 (GlcNac)1 (LFuc)2 (Cer)1 [cytosol]. Blood Group Intracellular Transport, no gene assigned. unknown mechanism, however these blood groups need to make it to the extracellular surface of cells NJ
- Fucosyl Galactosylgloboside [cytosol] ⇌ Fucosyl Galactosylgloboside [extracellular space]. Transport of Fucosyl Galactosylgloboside, no gene assigned. PMID 8206147. unknown mechanism for transport - intracellular transport occurs, most details are unknown - see for example Varki glycobiology text or numerous reviews (PMID: 8206147) - extracellular transport is also made available since metabolites can get to outer plasma membrane NJ
- Gal-GlcNac-Gal Globoside [cytosol] ⇌ Gal-GlcNac-Gal Globoside [extracellular space]. Transport of Gal-GlcNac-Gal Globoside, no gene assigned. PMID 8206147. unknown mechanism for transport - intracellular transport occurs, most details are unknown - see for example Varki glycobiology text or numerous reviews (PMID: 8206147) - extracellular transport is also made available since metabolites can get to outer plasma membrane NJ
- (Gal)3 (Glc)1 (GlcNac)1 (LFuc)1 (Cer)1 [extracellular space] ⇌ (Gal)3 (Glc)1 (GlcNac)1 (LFuc)1 (Cer)1 [cytosol]. Blood Group Intracellular Transport, no gene assigned. unknown mechanism, however these blood groups need to make it to the extracellular surface of cells NJ
- (Gal)4 (Glc)1 (GlcNac)2 (LFuc)1 (Cer)1 [extracellular space] ⇌ (Gal)4 (Glc)1 (GlcNac)2 (LFuc)1 (Cer)1 [cytosol]. Blood Group Intracellular Transport, no gene assigned. unknown mechanism, however these blood groups need to make it to the extracellular surface of cells NJ
- (Gal)6 (Glc)1 (GlcNac)3 (LFuc)2 (Cer)1 [extracellular space] ⇌ (Gal)6 (Glc)1 (GlcNac)3 (LFuc)2 (Cer)1 [cytosol]. Blood Group Intracellular Transport, no gene assigned. unknown mechanism, however these blood groups need to make it to the extracellular surface of cells NJ
- Gal-Gal-Gal-Gal-Gal-Glc-Cer [cytosol] ⇌ Gal-Gal-Gal-Gal-Gal-Glc-Cer [extracellular space]. Transport of Gal-Gal-Gal-Gal-Gal-Glc-Cer, no gene assigned. PMID 8206147. unknown mechanism for transport - intracellular transport occurs, most details are unknown - see for example Varki glycobiology text or numerous reviews (PMID: 8206147) - extracellular transport is also made available since metabolites can get to outer plasma membrane NJ
- D-Galactose [extracellular space] ⇌ D-Galactose [cytosol]. Galactose Transport (Uniport), encoded by SLC2A8 or SLC2A1 or SLC2A3 or SLC2A2 or SLC2A10. PMID 10421229, 10821868, 10860996, 11247674, 11592815, 11882499, 12135767, 12750891, 1701966, 2182619, 3103217, 3170580, 3399500, 3839598, 7926364, 8504756, 9230074, 9770484.
- Sodium [extracellular space] + D-Galactose [extracellular space] ⇌ Sodium [cytosol] + D-Galactose [cytosol]. Galactose Transport via Sodium Symport, encoded by SLC5A2 or SLC5A9 or SLC5A10. PMID 12748858, 15607332.
- 2 H+ [extracellular space] + D-Galactose [extracellular space] ⇌ 2 H+ [cytosol] + D-Galactose [cytosol]. D-Galactose Transport via Proton Symport, encoded by SLC5A1. PMID 11024018, 11034615, 12748858, 2490366, 8063771.
- D-Glucosamine [extracellular space] ⇌ D-Glucosamine [cytosol]. Glucosamine Transport (Uniport), encoded by SLC2A1 or SLC2A4 or SLC2A2. PMID 11882499, 12135767, 12750891, 1701966, 2182619, 2656669, 3103217, 3399500, 3839598, 7926364, 9770484.
- Globoside [cytosol] ⇌ Globoside [extracellular space]. Globoside Transport, no gene assigned. unknown mechanism for transport - not known if it is energy dependent or not, recycling and IC transport is important to get it to other areas of the cell (e.g. plasma membrane) - The goal of this transporter is to get globoside to the EC plasma membrane NJ
- Gd1Beta [cytosol] ⇌ Gd1Beta [extracellular space]. Transport of Gd1Beta, no gene assigned. PMID 8206147. unknown mechanism for transport - intracellular transport occurs, most details are unknown - see for example Varki glycobiology text or numerous reviews (PMID: 8206147) - extracellular transport is also made available since metabolites can get to outer plasma membrane NJ
- Gd1C [cytosol] ⇌ Gd1C [extracellular space]. Transport of Gd1C, no gene assigned. PMID 8206147. unknown mechanism for transport - intracellular transport occurs, most details are unknown - see for example Varki glycobiology text or numerous reviews (PMID: 8206147) - extracellular transport is also made available since metabolites can get to outer plasma membrane NJ
- D-Glucose [endoplasmic reticulum] → D-Glucose [extracellular space]. Glucose Transport via Membrane Vesicle, no gene assigned. PMID 11882499.
- D-Glucose [extracellular space] ⇌ D-Glucose [cytosol]. Glucose Transport (Uniport), encoded by SLC2A11 or SLC2A4 or SLC2A9 or SLC2A12 or SLC2A1 or SLC2A6 or SLC2A8 or SLC2A2 or SLC2A7 or SLC2A9 or SLC2A14 or SLC2A3 or SLC2A10. PMID 10421229, 10821868, 10860667, 10860996, 10970791, 11247674, 11583593, 11592815, 11780753, 11832379, 11882499, 12135767, 12483288, 12504846, 12750891, 12914765, 14739288, 15033637, 1701966, 2182619, 2656669, 3103217, 3170580, 3399500, 3839598, 7926364, 8504756, 9230074, 9770484.
- 2 H+ [extracellular space] + D-Glucose [extracellular space] ⇌ 2 H+ [cytosol] + D-Glucose [cytosol]. Transport of D-Glucose  via Proton Symport, encoded by SLC5A1. PMID 11024018, 11034615, 12748858, 2490366, 8063771.
- Sodium [extracellular space] + D-Glucose [extracellular space] ⇌ Sodium [cytosol] + D-Glucose [cytosol]. Glucose Transport via Sodium Symport, encoded by SLC5A11 or SLC5A3 or SLC5A2 or SLC5A10 or SLC5A12 or SLC5A9. PMID 11133510, 12436245, 12748858, 1372904, 1415574, 15546855, 7537337, 7789985, 8282810.
- H2O [cytosol] + ATP [cytosol] + 2 Sodium [extracellular space] + D-Glucose [extracellular space] → H+ [cytosol] + ADP [cytosol] + Orthophosphate [cytosol] + 2 Sodium [cytosol] + D-Glucose [cytosol]. Transport of D-Glucose from Extracellular Space to Cytosol of Mucosal Cells in Small Intestine, encoded by SLC5A1. PMID 20522896, 14642859, 17468205, 7730974. SGLT-1 can also transport sugars coupled with H+ instead of Na+, under conditions of decreased extra-cellular ph. However, the affinity for glucose decreases with H+ coupled transport. (PMID: 17468205). The transport system is energized by Na/K ATPase activity (PMID: 7730974, Journal of animal science (2001) volume 79, (E suppl) E59:E72). Reversible transport for SGLT-1 has been suggested in a 6-state model in PMCID: PMC3000923.
- 2 Sodium [extracellular space] + D-Glucose [extracellular space] → 2 Sodium [cytosol] + D-Glucose [cytosol]. HMR_8884, encoded by SLC5A1.
- (S)-Glycerate [cytosol] → (S)-Glycerate [extracellular space]. Secretion of L-Glycerate, no gene assigned. PMID 9604805.
- Gp1C Alpha [cytosol] ⇌ Gp1C Alpha [extracellular space]. Transport of Gp1C Alpha, no gene assigned. PMID 8206147. unknown mechanism for transport - intracellular transport occurs, most details are unknown - see for example Varki glycobiology text or numerous reviews (PMID: 8206147) - extracellular transport is also made available since metabolites can get to outer plasma membrane NJ
- Gp1C [cytosol] ⇌ Gp1C [extracellular space]. Transport of Gp1C, no gene assigned. PMID 8206147. unknown mechanism for transport - intracellular transport occurs, most details are unknown - see for example Varki glycobiology text or numerous reviews (PMID: 8206147) - extracellular transport is also made available since metabolites can get to outer plasma membrane NJ
- Gq1Balpha [cytosol] ⇌ Gq1Balpha [extracellular space]. Transport of Gq1Balpha, no gene assigned. PMID 8206147. unknown mechanism for transport - intracellular transport occurs, most details are unknown - see for example Varki glycobiology text or numerous reviews (PMID: 8206147) - extracellular transport is also made available since metabolites can get to outer plasma membrane NJ
- Gq1B [cytosol] ⇌ Gq1B [extracellular space]. Transport of Gq1B, no gene assigned. PMID 8206147. unknown mechanism for transport - intracellular transport occurs, most details are unknown - see for example Varki glycobiology text or numerous reviews (PMID: 8206147) - extracellular transport is also made available since metabolites can get to outer plasma membrane NJ
- Guanosine [extracellular space] ⇌ Guanosine [cytosol]. Guanosine Faciliated Transport in Cytosol, encoded by SLC29A2 or SLC29A1. PMID 10722669, 12838422.
- H+ [extracellular space] + Guanosine [extracellular space] ⇌ H+ [cytosol] + Guanosine [cytosol]. Guanosine Transport in via Proton Symport Reversible, encoded by SLC28A3.
- Sodium [extracellular space] + Guanosine [extracellular space] → Sodium [cytosol] + Guanosine [cytosol]. Guanosine Transport in via Sodium Symport, encoded by SLC28A2 or SLC28A3. PMID 12856181.
- Gt1A [cytosol] ⇌ Gt1A [extracellular space]. Transport of Gt1A, no gene assigned. PMID 8206147. unknown mechanism for transport - intracellular transport occurs, most details are unknown - see for example Varki glycobiology text or numerous reviews (PMID: 8206147) - extracellular transport is also made available since metabolites can get to outer plasma membrane NJ
- Hydrogen Peroxide [extracellular space] ⇌ Hydrogen Peroxide [cytosol]. Hydrogen Peroxide Transport via Diffusion, no gene assigned. PMID 2989289.
- Umbelliferone [extracellular space] ⇌ Umbelliferone [cytosol]. Transport of Xenobiotic, no gene assigned. unknown mechanism, related cyp P450 metabolism reactions NJ
- 4-Hydroxyestradiol [cytosol] ⇌ 4-Hydroxyestradiol [extracellular space]. Hydroxylated Estrogen Derivative Transport, no gene assigned. unknown mechanism, hydroxylated (inactivated) estrogen derivative needs to be exported NJ
- 4-Hydroxyphenylacetate [cytosol] ⇌ 4-Hydroxyphenylacetate [extracellular space]. Hydroxyphenylacetate Transport via Diffusion, no gene assigned. PMID 3753983.
- Heparan Sulfate Proteoglycan [Golgi apparatus] → Heparan Sulfate Proteoglycan [extracellular space]. Heparan Sulfate Transport, Golgi to Extracellular, no gene assigned.
- 6 Alpha Hydroxy Taxol/ 6 Alpha Hydroxy Paclitaxel [extracellular space] ⇌ 6 Alpha Hydroxy Taxol/ 6 Alpha Hydroxy Paclitaxel [cytosol]. Transport of Xenobiotic, no gene assigned. unknown mechanism, related cyp P450 metabolism reactions NJ
- Inosine [extracellular space] ⇌ Inosine [cytosol]. Transport of Inosine (Diffusion), encoded by SLC29A2 or SLC29A1. PMID 10722669, 12838422.
- H+ [extracellular space] + Inosine [extracellular space] ⇌ H+ [cytosol] + Inosine [cytosol]. Inosine Transport in via Proton Symport, Reversible, encoded by SLC28A3.
- Sodium [extracellular space] + Inosine [extracellular space] → Sodium [cytosol] + Inosine [cytosol]. Transport of Inosine via Sodium Symport, encoded by SLC28A2 or SLC28A3. PMID 12856181.
- H+ [extracellular space] + Myo-Inositol [extracellular space] ⇌ H+ [cytosol] + Myo-Inositol [cytosol]. Transport of Inositol via Proton Symport, encoded by SLC2A13. PMID 11500374, 12750891.
- Sodium [extracellular space] + Myo-Inositol [extracellular space] ⇌ Sodium [cytosol] + Myo-Inositol [cytosol]. Transport of Inositol via Sodium Symport, encoded by SLC5A3. PMID 12748858, 1372904, 15546855, 7537337, 7789985.
- 2 Sodium [extracellular space] + Myo-Inositol [extracellular space] ⇌ 2 Sodium [cytosol] + Myo-Inositol [cytosol]. Inositol Transport via Sodium Symport, encoded by SLC5A11. PMID 12039040, 12133831.
- Keratan Sulfate Ii (Core 2-Linked) [Golgi apparatus] → Keratan Sulfate Ii (Core 2-Linked) [extracellular space]. Keratan Sulfate Ii (Core2) Transport, Golgi to Extracellular, no gene assigned.
- Keratan Sulfate Ii (Core 4-Linked) [Golgi apparatus] → Keratan Sulfate Ii (Core 4-Linked) [extracellular space]. Keratan Sulfate Ii (Core4) Transport, Golgi to Extracellular, no gene assigned.
- Lactose [Golgi apparatus] → Lactose [extracellular space]. Lactose Transport from Golgi to Extracellular (Via Vesicle), no gene assigned. this reaciton is only found in lactating mammary cells NCD
- Limonene [extracellular space] ⇌ Limonene [cytosol]. Transport of Xenobiotic, no gene assigned. unknown mechanism, xenobiotic transport (original and metabolized) NJ
- H2O [cytosol] + ATP [cytosol] + Sodium [extracellular space] + Lipoate [extracellular space] → H+ [cytosol] + ADP [cytosol] + Orthophosphate [cytosol] + Sodium [cytosol] + Lipoate [cytosol]. Transport of Lipoate  via Sodium Symport, encoded by SLC5A6. PMID 10329687, 10334869, 12646417, 15561972, 9516450. _01-25-05 based on Wang et al., JBC, 1999,1 274(21), 14875-14888. IT 03-07-05:replaced IT: now based on  Balamurugan et al, 2005, Am J Physiol Renal Physiol, 288, F823-831,2005
- 1-Acyl-Sn-Glycero-3-Phosphocholine [extracellular space] ⇌ 1-Acyl-Sn-Glycero-3-Phosphocholine [cytosol]. Lysophosphatidylcholine Transport, no gene assigned. PMID 9430701.
- Monoacylglycerol 2 [extracellular space] ⇌ Monoacylglycerol 2 [cytosol]. Monoacylglycerol 2 Transport, no gene assigned. PMID 10344773.
- Maltose [extracellular space] ⇌ Maltose [cytosol]. Maltose Transport (Uniport), encoded by SLC2A3. PMID 10421229, 12750891, 3170580, 8504756, 9230074.
- D-Mannose [extracellular space] ⇌ D-Mannose [cytosol]. Mannose Transport (Uniport), encoded by SLC2A1 or SLC2A3 or SLC2A2. PMID 11882499, 12135767, 12750891, 1701966, 2182619, 3103217, 3399500, 3839598, 7926364, 9770484.
- Sodium [extracellular space] + D-Mannose [extracellular space] ⇌ Sodium [cytosol] + D-Mannose [cytosol]. D-Mannose Transport via Sodium Symport, encoded by SLC5A10 or SLC5A9. PMID 12748858, 15607332.
- Methanol [extracellular space] ⇌ Methanol [cytosol]. Methanol Diffusion, no gene assigned.
- 3-Mercaptolactate-Cysteine Disulfide [cytosol] → 3-Mercaptolactate-Cysteine Disulfide [extracellular space]. 3-Mercaptolactate-Cysteine Disulfide Transport, Extracellular, no gene assigned. PMID 6945862. excretion of 3-mercaptolactate-cysteine disulfide (PMID: 6945862)  MM
- Methylglyoxal [cytosol] → Methylglyoxal [extracellular space]. Methylglyoxal Transport (Cytosol to Extracellular), no gene assigned.
- Nicotinate [extracellular space] → Nicotinate [cytosol]. Uptake of Nicotinic Acid, no gene assigned.
- Sodium [extracellular space] + Nicotinate [extracellular space] ⇌ Sodium [cytosol] + Nicotinate [cytosol]. Nicotinate Transport by Smct1, encoded by SLC5A8.
- Sodium [extracellular space] ⇌ Sodium [cytosol]. Sodium Transport (Uniport), encoded by SLC5A3 or SLC5A1 or SLC5A5. PMID 10893432, 11024018, 11034615, 12679487, 12748858, 1372904, 15546855, 2490366, 7537337, 7789985, 8063771, 8559252, 8806637, 9341168.
- Sodium [cytosol] + Ammonium [extracellular space] ⇌ Ammonium [cytosol] + Sodium [extracellular space]. Sodium/Ammonium Proton Antiporter, encoded by SLC9A1 or SLC9A3 or SLC9A2. PMID 10444453, 12845533, 2536298, 2581505, 7631746, 8199403, 8595899.
- Nicotinamide [extracellular space] → Nicotinamide [cytosol]. Uptake of Nicotinamide Acid, no gene assigned. PMID 12069599, 1463467. SAB mechanism copied from nac--not certain
- Ammonium [cytosol] + H+ [extracellular space] ⇌ H+ [cytosol] + Ammonium [extracellular space]. Transport of Ammonium ion via Proton Antiport, encoded by RHBG or RHAG. PMID 10444453, 11024028, 12920597, 1417776, 14966114, 15284342, 8595899.
- Nifedipine [extracellular space] ⇌ Nifedipine [cytosol]. Transport of Xenobiotic, no gene assigned. unknown mechanism, related cyp P450 metabolism reactions NJ
- Nitric Oxide [extracellular space] ⇌ Nitric Oxide [cytosol]. Transport of Nitric Oxide (Diffusion), no gene assigned. IT (06-16-04)
- Naphthalene [extracellular space] ⇌ Naphthalene [cytosol]. Transport of Xenobiotic, no gene assigned. unknown mechanism, related cyp P450 metabolism reactions NJ
- Sulfate Derivative Of Norepinephrine [cytosol] → Sulfate Derivative Of Norepinephrine [extracellular space]. Transport of Norepinephrine Sulfate  (Diffusion), no gene assigned.
- Superoxide [cytosol] ⇌ Superoxide [extracellular space]. Transport of peroxide Anion via Diffusion, Extracellular, no gene assigned. PMID 12939409.
- 9-O-Acetylated Gd3 [cytosol] ⇌ 9-O-Acetylated Gd3 [extracellular space]. Transport of 9-O-Acetylated Gd3, no gene assigned. PMID 8206147. unknown mechanism for transport - intracellular transport occurs, most details are unknown - see for example Varki glycobiology text or numerous reviews (PMID: 8206147) - extracellular transport is also made available since metabolites can get to outer plasma membrane NJ
- 9-O-Acetylated Gt3 [cytosol] ⇌ 9-O-Acetylated Gt3 [extracellular space]. Transport of 9-O-Acetylated Gt3, no gene assigned. PMID 8206147. unknown mechanism for transport - intracellular transport occurs, most details are unknown - see for example Varki glycobiology text or numerous reviews (PMID: 8206147) - extracellular transport is also made available since metabolites can get to outer plasma membrane NJ
- Omeprazole [extracellular space] ⇌ Omeprazole [cytosol]. Transport of Xenobiotic, no gene assigned. unknown mechanism, related cyp P450 metabolism reactions NJ
- Naphthalene Epoxide [extracellular space] ⇌ Naphthalene Epoxide [cytosol]. Transport of Xenobiotic, no gene assigned. unknown mechanism, related cyp P450 metabolism reactions NJ
- H2O [cytosol] + ATP [cytosol] + Phosphatidylcholine [cytosol] → H+ [cytosol] + ADP [cytosol] + Orthophosphate [cytosol] + Phosphatidylcholine [extracellular space]. Phosphatidylcholine Transporter, encoded by ABCB4 or ABCB4 or ABCB4 or ABCA1. PMID 11826283, 7912658. for PC secretion into bile NJ
- Perillyl Alcohol [extracellular space] ⇌ Perillyl Alcohol [cytosol]. Transport of Xenobiotic, no gene assigned. unknown mechanism, xenobiotic transport (original and metabolized) NJ
- (2S)-4-Carbamoyl-2-(2-Phenylacetamido)Butanoate [cytosol] ⇌ (2S)-4-Carbamoyl-2-(2-Phenylacetamido)Butanoate [extracellular space]. Pheacgln Extracellular Transport via Diffusion, no gene assigned. PMID 14681857.
- Phytanate [extracellular space] ⇌ Phytanate [cytosol]. Fatty Acid Transport via Diffusion, no gene assigned.
- Progesterone [extracellular space] ⇌ Progesterone [cytosol]. Progesterone Transport, no gene assigned.
- D-Ribitol [cytosol] → D-Ribitol [extracellular space]. Ribitol Transport via Passive Diffusion, no gene assigned. PMID 15234337.
- Fatty Acid Retinol [cytosol] → Fatty Acid Retinol [extracellular space]. Fatty Acid Retinol Efflux, no gene assigned. PMID 1503811.
- Fatty Acid 9-Cis-Retinol [cytosol] → Fatty Acid 9-Cis-Retinol [extracellular space]. Fatty Acid Retinol Efflux (9-Cis), no gene assigned. PMID 1503811.
- Fatty Acid 11-Cis-Retinol [cytosol] → Fatty Acid 11-Cis-Retinol [extracellular space]. Fatty Acid Retinol Efflux (11-Cis), no gene assigned. PMID 1503811.
- Retinoyl Glucuronide [cytosol] → Retinoyl Glucuronide [extracellular space]. Retinoyl Glucuronide Efflux, no gene assigned. PMID 1503811.
- D-Ribose [extracellular space] ⇌ D-Ribose [cytosol]. Ribose Transport via Diffusion, no gene assigned. PMID 15234337.
- H+ [extracellular space] + D-Ribose [extracellular space] → H+ [cytosol] + D-Ribose [cytosol]. Ribose Transport in via Proton Symporter, no gene assigned. PMID 15234337.
- R Total 2 Position [extracellular space] ⇌ R Total 2 Position [cytosol]. Rtotal2 Transport, no gene assigned. PMID 14598172.
- Sarcosine [extracellular space] → Sarcosine [cytosol]. Transport of Sarcosine, no gene assigned. PMID 5096515.
- Sphingosylphosphorylcholine [cytosol] ⇌ Sphingosylphosphorylcholine [extracellular space]. Sphingosylphosphorylcholine Transport (Diffusion), no gene assigned. PMID 12069827.
- (2S,3R)-2-Azaniumyl-3-Hydroxyoctadecyl Phosphate [cytosol] ⇌ (2S,3R)-2-Azaniumyl-3-Hydroxyoctadecyl Phosphate [extracellular space]. Transport of (2S,3R)-2-Azaniumyl-3-Hydroxyoctadecyl Phosphate, no gene assigned. PMID 15585321. unknown mechanism for transport, may be vesicular/caveolar/other ... intracellular transport and extracellular export mechanisms must exist - see for example: PMID: 15585321 NJ
- Sphingosine 1-Phosphate [cytosol] ⇌ Sphingosine 1-Phosphate [extracellular space]. Sphingosine-1-Phosphate Transport, no gene assigned. PMID 10751414. unknown mechanism, however sphs1p is known to have intracellular and extracellular activity and signal transduction functions (PMID: 10751414). NJ
- 2 Sodium [extracellular space] + Succinate [extracellular space] ⇌ 2 Sodium [cytosol] + Succinate [cytosol]. Succinate Transport via Sodium Symport, encoded by SLC13A2. PMID 8946005, 8967342.
- D-Tagatose [extracellular space] → D-Tagatose [cytosol]. D-Tagatose Uptake via Diffusion, no gene assigned.
- Triglyceride [extracellular space] ⇌ Triglyceride [cytosol]. Triacylglycerol Transport, no gene assigned.
- Paclitaxel [extracellular space] ⇌ Paclitaxel [cytosol]. Transport of Xenobiotic, no gene assigned. unknown mechanism, related cyp P450 metabolism reactions NJ
- Thiocyanate [cytosol] → Thiocyanate [extracellular space]. Thiocyanate Transport via Diffusion (Cytosol to Extracellular), no gene assigned. PMID 6351723. thiocyanate is found excreted in urine (PMID: 6351723)  MM
- H2O [cytosol] + 5,6,7,8-Tetrahydrofolate [extracellular space] ⇌ H2O [extracellular space] + 5,6,7,8-Tetrahydrofolate [cytosol]. Tetrahydrofolate Transport via Anion Antiport, encoded by SLC19A1 or SLC19A1. PMID 11375437, 14770311.
- Sodium [extracellular space] + Thymidine [extracellular space] → Sodium [cytosol] + Thymidine [cytosol]. Thymidine Transport in via Sodium Symport, encoded by SLC28A1 or SLC28A1 or SLC28A3. PMID 12856181.
- H+ [extracellular space] + Thymidine [extracellular space] ⇌ H+ [cytosol] + Thymidine [cytosol]. Thymidine Transport in via Proton Symport Reversible, encoded by SLC28A3.
- H2O [cytosol] + Thiamin Monophosphate [extracellular space] ⇌ H2O [extracellular space] + Thiamin Monophosphate [cytosol]. Thiamine Monophosphate Transport in via Anion Antiport, encoded by SLC19A1 or SLC19A1. PMID 10542220, 14770311.
- Thiamin Monophosphate [extracellular space] ⇌ Thiamin Monophosphate [cytosol]. Thiamine Monophosphate Transport (Passive - Red Blood Cell), no gene assigned. PMID 21749716. taken from RBC model
- 3 H2O [extracellular space] + Thiamine-Triphosphate [cytosol] → 3 H2O [cytosol] + Thiamine-Triphosphate [extracellular space]. Thiamine Triphosphate Transport in via Anion Antiport, encoded by SLC19A1 or SLC19A1. PMID 10542220, 14770311.
- Thymidine [extracellular space] → Thymidine [cytosol]. Thymd Transport, encoded by SLC29A2 or SLC29A1. PMID 10722669, 12838422, 9693094.
- Thymine [extracellular space] ⇌ Thymine [cytosol]. Thymine Reversible Transport via Faciliated Diffusion, encoded by SLC29A2. PMID 12006583, 12838422.
- Tolbutamide [extracellular space] ⇌ Tolbutamide [cytosol]. Transport of Xenobiotic, no gene assigned. unknown mechanism, related cyp P450 metabolism reactions NJ
- Triiodothyronine Sulfate [cytosol] → Triiodothyronine Sulfate [extracellular space]. Triiodothyronine Sulfate Transport (Diffusion), no gene assigned. SAB excretion
- H2O [cytosol] + ATP [cytosol] + Testosterone 3-Glucosiduronic Acid [cytosol] → H+ [cytosol] + ADP [cytosol] + Orthophosphate [cytosol] + Testosterone 3-Glucosiduronic Acid [extracellular space]. Glucuronidated Compound Transport (EC 1.8.1.9), encoded by ABCC1. for MDR transport NJ
- Testosterone Sulfate [cytosol] ⇌ Testosterone Sulfate [extracellular space]. Sulfonated Testosterone Transport, no gene assigned. unknown mechanism - presumed excretion of sulfonated testosterone NJ
- Testosterone [extracellular space] ⇌ Testosterone [cytosol]. Testosterone Transport, no gene assigned. PMID 1588921, 16399349.
- Thromboxane A2 [extracellular space] ⇌ Thromboxane A2 [cytosol]. Thromboxane A2 Transport, no gene assigned. unknown mechanism for transport - known to be secreted from cells - unknown mechanism or pathway, TXA2tc -> TXA2te to get to EC space NJ
- Tyramine O-Sulfate [cytosol] → Tyramine O-Sulfate [extracellular space]. Tyramine O-Sulfate Transport (Diffusion), no gene assigned. SAB excretion of tyramine sulfate
- Uracil [extracellular space] ⇌ Uracil [cytosol]. Uracil Transport via Faciliated Diffusion, encoded by SLC29A2. PMID 12006583, 12838422.
- H2O [extracellular space] + Urea [extracellular space] ⇌ H2O [cytosol] + Urea [cytosol]. Urea, Water Symport, encoded by SLC5A1. PMID 11024018, 11034615, 12748858, 2490366, 8063771.
- Urea [extracellular space] ⇌ Urea [cytosol]. Urea Transport via Facilitate Diffusion, encoded by SLC5A1 or SLC14A1 or SLC5A5 or SLC14A2. PMID 10893432, 11024018, 11034615, 12679487, 12748858, 12856182, 2490366, 8063771, 8559252, 8806637, 9341168.
- Uridine [extracellular space] ⇌ Uridine [cytosol]. Uridine Faciliated Transport in Cytosol, encoded by SLC29A2 or SLC29A1. PMID 10722669, 12838422.
- H+ [extracellular space] + Uridine [extracellular space] ⇌ H+ [cytosol] + Uridine [cytosol]. Uridine Transport in via Proton Symport Reversible, encoded by SLC28A3.
- Sodium [extracellular space] + Uridine [extracellular space] → Sodium [cytosol] + Uridine [cytosol]. Uridine Transport in via Sodium Symport, encoded by SLC28A1 or SLC28A1 or SLC28A3 or SLC28A2. PMID 12856181.
- Calciol [cytosol] → Calciol [extracellular space]. Vitamin D3 Release, no gene assigned. I am not sure how vitamin D3 is released from Skin cells based on Vitamins, G.F.M. Ball,2004, Blackwell publishing, 1st ed (book) pg.193 IT
- Omega Hydroxy Dodecanoate (N-C12:0) [extracellular space] ⇌ Omega Hydroxy Dodecanoate (N-C12:0) [cytosol]. Transport of Xenobiotic, no gene assigned. unknown mechanism, related cyp P450 metabolism reactions NJ
- Omega Hydroxy Hexadecanoate (N-C16:0) [extracellular space] ⇌ Omega Hydroxy Hexadecanoate (N-C16:0) [cytosol]. Transport of Xenobiotic, no gene assigned. unknown mechanism, related cyp P450 metabolism reactions NJ